A lipid-related gene of Saccharomyces cerevisiae S288c (LIPID MAPS Proteome Database).

EC Number: 2.7.8.11
Catalytic Activity: CDP-diacylglycerol + myo-inositol = CMP + phosphatidyl-1D-myo-inositol.
Similarity: Belongs to the CDP-alcohol phosphatidyltransferase class-I family
Similarity: Belongs to the CDP-alcohol phosphatidyltransferase class-I family. {ECO:0000305}.
Subcellular Location: Microsome membrane; Multi-pass membrane protein. Endoplasmic reticulum membrane; Multi-pass membrane protein. Mitochondrion outer membrane.
KEGG pathways: Glycerophospholipid metabolism; Inositol phosphate metabolism; Metabolic pathways; Phosphatidylinositol signaling system
BioCyc pathways: 3-phosphoinositide biosynthesis; D-myo-inositol (1,4,5)-trisphosphate biosynthesis; phosphatidylinositol phosphate biosynthesis; superpathway of inositol phosphate compounds
Reactome pathways: Glycerophospholipid biosynthesis; Metabolism; Metabolism of lipids and lipoproteins; Phospholipid metabolism; Synthesis of PI
GO function: CDP-diacylglycerol-inositol 3-phosphatidyltransferase activity (IDA)
GO process: phosphatidylinositol biosynthetic process (IDA)
GO component: endoplasmic reticulum (IEA); Golgi apparatus (IDA); integral component of membrane (IDA); mitochondrial outer membrane (IDA)
Domains: CDP-alcohol phosphatidyltransferase; CDP-diacylglycerol-inositol 3-phosphatidyltransferase, eukaryote

Name of this entry: PIS1, CDP-diacylglycerol--inositol 3-phosphatidyltransferase (Saccharomyces cerevisiae S288c).